Toluene-4-sulfonate: biotransformation pathway (enviPath, EAWAG-BBD)

At least four different mechanisms for degradation of sulfonated aromatic compounds have been elucidated ([http://www.ncbi.nlm.nih.gov/pubmed/7946467|Kertesz et al. (1994)]), and the classification therein is based on the time of desulfonation: prior to (two different mechanisms), simultaneous with, or after ring cleavage. Catabolism of toluene-4-sulfonate (TS or TSA), a dye precursor, may progress in accordance with two of the four mechanisms, both involving desulfonation prior to ring cleavage. The left pathway presented below is unique in that the initial step does not involve an oxygenation of the sulfonated carbon, but monooxygenation of the methyl group. However, the final, desulfonating step is a dioxygenation catalyzed by Fe2+-activated 4-sulfobenzoate 3,4-dioxygenase. Alicaligenes sp. strain O-1 ([http://www.ncbi.nlm.nih.gov/pubmed/8075807|Junker et al. (1994)], is thought to contain two independent operons encoding desulfonative pathways, with the enzymes encoded displaying low substrate specificity. The middle pathway below reproduces the initial desulfonation reaction of TS, which can be catalyzed by 2-aminobenzenesulfonate dioxygenase system (2ASDOS) or benzenesulfonate dioxygenase system (BSDOS). There is a EAWAG-BBD reaction page for each enzyme. Little is known about the details of the transformation of TS into 4-hydroxytoluene, although further investigation is currently underway. `Toluene-4-sulfonate monooxygenase` is a proposed name, and 1.14.13.- a proposed E.C. code, for the reaction enzyme. Pseudomonas putida strain S-313 catalyzes only desulfonation of TS, which can serve as its sole source of sulfur. Strain S-313 leaves 4-hydroxytoluene unmetabolized, although 4-hydroxytoluene is a metabolite which is readily catabolized by other bacteria, as indicated in the EAWAG-BBD toluene pathway.